sphingofungin B1 + 2-oxoglutarate + O2 = sphingofungin B + succinate + CO2
Rhea reaction RHEA:81167

Left side:
- sphingofungin B1 [sphingofungin B1 zwitterion]: CHEBI:231806; formula C20H39NO5, charge 0; SMILES CCCCCC[C@@H](O)CCCCCC/C=C/[C@H](O)C[C@H](O)[C@H]([NH3+])C(=O)[O-]
- 2-oxoglutarate [2-oxoglutarate(2−)]: CHEBI:16810; formula C5H4O5, charge -2; SMILES O=C([O-])CCC(=O)C(=O)[O-]
- O2 [dioxygen]: CHEBI:15379; formula O2, charge 0; SMILES O=O
Right side:
- sphingofungin B [sphingofungin B zwitterion]: CHEBI:231807; formula C20H39NO6, charge 0; SMILES CCCCCC[C@@H](O)CCCCCC/C=C/[C@H](O)[C@@H](O)[C@H](O)[C@H]([NH3+])C(=O)[O-]
- succinate [succinate(2−)]: CHEBI:30031; formula C4H4O4, charge -2; SMILES O=C([O-])CCC(=O)[O-]
- CO2 [carbon dioxide]: CHEBI:16526; formula CO2, charge 0; SMILES O=C=O
Reaction SMILES (left to right): CCCCCC[C@@H](O)CCCCCC/C=C/[C@H](O)C[C@H](O)[C@H]([NH3+])C(=O)[O-].O=C([O-])CCC(=O)C(=O)[O-].O=O>>CCCCCC[C@@H](O)CCCCCC/C=C/[C@H](O)[C@@H](O)[C@H](O)[C@H]([NH3+])C(=O)[O-].O=C([O-])CCC(=O)[O-].O=C=O
Status: approved, chemically balanced.
Cross-references: MetaCyc RXN-24023

Enzymes curated in Swiss-Prot (1 proteins, 1 organisms):
- Aspergillus fumigatus (strain CBS 144.89 / FGSC A1163 / CEA10) (Neosartorya fumigata): sphC, Dioxygenase sphC (B0XZV5; physiological direction left-to-right; experimental; PMID:35023724)

Literature: PMID:35023724
